(+)-alpha-santalene (cpd40106) in ModelSEED biochemistry

formula C15H24, charge 0; SMILES CC(C)=CCC[C@]1(C)[C@H]2C[C@@H]3[C@H](C2)[C@@]31C; InChIKey KWFJIXPIFLVMPM-PFNKYVCDSA-N

Synonyms: (1S,2R,4S,6R,7R)-1,7-dimethyl-7-(4-methylpent-3-en-1-yl)tricyclo[2.2.1.0(2,6)]heptane; alpha-santalene

ChEBI 61677

Formed in:
- (2Z,6Z)-Farnesyl diphosphate => PPi + (+)-alpha-santalene (rxn49957)
- Farnesyldiphosphate => PPi + (+)-alpha-santalene (rxn50004)